# Flrt3
Organism: Mus musculus
Protein name: Leucine-rich repeat transmembrane protein FLRT3

Receptors in cell-cell communication lists:
1. Adgrl3 (Adhesion G protein-coupled receptor L3): listed by CellChatDB v2, ConnectomeDB2025, NicheNet v1; ADGRL signalling; cell-cell contact; predicted; PMID 25728924, 34022279, 27091502, 35907405, 22405201, 30477585, 36746957
2. Adgrl1 (Adhesion G protein-coupled receptor L1): listed by CellChatDB v2, ConnectomeDB2025; ADGRL signalling; cell-cell contact; PMID 25728924, 34022279, 27091502, 35907405, 22405201, 24273166, 30477585
3. Flrt3 (Leucine-rich repeat transmembrane protein FLRT3): listed by CellChatDB v2, ConnectomeDB2025; FLRT signalling; cell-cell contact; PMID 27091502, 16440004, 25374360
4. Unc5b (Netrin receptor UNC5B): listed by CellChatDB v2, ConnectomeDB2025; UNC5 signalling; cell-cell contact; PMID 27091502, 21673655, 26633812
5. Unc5c (Netrin receptor UNC5C): listed by CellChatDB v2, ConnectomeDB2025; UNC5 signalling; cell-cell contact; PMID 27091502, 26633812
6. Unc5d (Netrin receptor UNC5D): listed by CellChatDB v2, ConnectomeDB2025; UNC5 signalling; cell-cell contact; PMID 27091502, 21673655, 26633812
7. A0A0G2JGM8: listed by OmniPath ligrecextra; PMID 27091502, 34022279, 24273166, 25728924, 35907405
8. Adgrl2 (Adhesion G protein-coupled receptor L2): listed by CellChatDB v2; ADGRL signalling; cell-cell contact; PMID 25728924, 34022279, 27091502, 35907405
9. Fgfr1 (Fibroblast growth factor receptor 1): listed by NicheNet v1; predicted
10. Unc5a (Netrin receptor UNC5A): listed by CellChatDB v2; UNC5 signalling; cell-cell contact; PMID 27091502